trichostatin A (part 7 of 20)
Homo sapiens, Comparative Toxicogenomics Database, MeSH C012589

- DUSP1 mutant form inhibits the reaction [trichostatin A inhibits the reaction [Lipopolysaccharides results in increased phosphorylation of MAPK9 protein]] (PMID 21911040)
- trichostatin A promotes the reaction [arsenite results in increased expression of DUSP1 mRNA] (PMID 11689710)
- [NOG protein co-treated with trichostatin A co-treated with dorsomorphin co-treated with 4-(5-benzo(1,3)dioxol-5-yl-4-pyridin-2-yl-1H-imidazol-2-yl)benzamide] results in decreased expression of DUSP4 mRNA (PMID 27188386)
- [NOG protein co-treated with trichostatin A co-treated with dorsomorphin co-treated with 4-(5-benzo(1,3)dioxol-5-yl-4-pyridin-2-yl-1H-imidazol-2-yl)benzamide] results in increased expression of DUSP5 mRNA (PMID 27188386)
- [Decitabine co-treated with trichostatin A] results in decreased expression of DVL1 mRNA (PMID 17891453)
- [3-deazaneplanocin co-treated with trichostatin A] affects the expression of DVL2 protein (PMID 18538736)
- [NOG protein co-treated with trichostatin A co-treated with dorsomorphin co-treated with 4-(5-benzo(1,3)dioxol-5-yl-4-pyridin-2-yl-1H-imidazol-2-yl)benzamide] results in increased expression of DYNC1I1 mRNA (PMID 27188386)
- [NOG protein co-treated with trichostatin A co-treated with dorsomorphin co-treated with 4-(5-benzo(1,3)dioxol-5-yl-4-pyridin-2-yl-1H-imidazol-2-yl)benzamide] results in decreased expression of DYNC1LI1 mRNA (PMID 27188386)
- [NOG protein co-treated with trichostatin A co-treated with dorsomorphin co-treated with 4-(5-benzo(1,3)dioxol-5-yl-4-pyridin-2-yl-1H-imidazol-2-yl)benzamide] results in increased expression of EBF1 mRNA (PMID 27188386)
- [NOG protein co-treated with trichostatin A co-treated with dorsomorphin co-treated with 4-(5-benzo(1,3)dioxol-5-yl-4-pyridin-2-yl-1H-imidazol-2-yl)benzamide] results in increased expression of ECI2 mRNA (PMID 27188386)
- [NOG protein co-treated with trichostatin A co-treated with dorsomorphin co-treated with 4-(5-benzo(1,3)dioxol-5-yl-4-pyridin-2-yl-1H-imidazol-2-yl)benzamide] results in decreased expression of ECT2 mRNA (PMID 27188386)
- [NOG protein co-treated with trichostatin A co-treated with dorsomorphin co-treated with 4-(5-benzo(1,3)dioxol-5-yl-4-pyridin-2-yl-1H-imidazol-2-yl)benzamide] results in increased expression of EDN1 mRNA (PMID 27188386)
- [NOG protein co-treated with trichostatin A co-treated with dorsomorphin co-treated with 4-(5-benzo(1,3)dioxol-5-yl-4-pyridin-2-yl-1H-imidazol-2-yl)benzamide] results in increased expression of EDNRA mRNA (PMID 27188386)
- [NOG protein co-treated with trichostatin A co-treated with dorsomorphin co-treated with 4-(5-benzo(1,3)dioxol-5-yl-4-pyridin-2-yl-1H-imidazol-2-yl)benzamide] results in increased expression of EDNRB mRNA (PMID 27188386)
- [NOG protein co-treated with trichostatin A co-treated with dorsomorphin co-treated with 4-(5-benzo(1,3)dioxol-5-yl-4-pyridin-2-yl-1H-imidazol-2-yl)benzamide] results in increased expression of EEF2K mRNA (PMID 27188386)
- [NOG protein co-treated with trichostatin A co-treated with dorsomorphin co-treated with 4-(5-benzo(1,3)dioxol-5-yl-4-pyridin-2-yl-1H-imidazol-2-yl)benzamide] results in decreased expression of EFHC1 mRNA (PMID 27188386)
- [NOG protein co-treated with trichostatin A co-treated with dorsomorphin co-treated with 4-(5-benzo(1,3)dioxol-5-yl-4-pyridin-2-yl-1H-imidazol-2-yl)benzamide] results in increased expression of EFNA1 mRNA (PMID 27188386)
- [NOG protein co-treated with trichostatin A co-treated with dorsomorphin co-treated with 4-(5-benzo(1,3)dioxol-5-yl-4-pyridin-2-yl-1H-imidazol-2-yl)benzamide] results in decreased expression of EFNA5 mRNA (PMID 27188386)
- [NOG protein co-treated with trichostatin A co-treated with dorsomorphin co-treated with 4-(5-benzo(1,3)dioxol-5-yl-4-pyridin-2-yl-1H-imidazol-2-yl)benzamide] results in decreased expression of EGF mRNA (PMID 27188386)
- [NOG protein co-treated with trichostatin A co-treated with dorsomorphin co-treated with 4-(5-benzo(1,3)dioxol-5-yl-4-pyridin-2-yl-1H-imidazol-2-yl)benzamide] results in increased expression of EGFR mRNA (PMID 27188386)
- [NOG protein co-treated with trichostatin A co-treated with dorsomorphin co-treated with 4-(5-benzo(1,3)dioxol-5-yl-4-pyridin-2-yl-1H-imidazol-2-yl)benzamide] results in decreased expression of EGLN3 mRNA (PMID 27188386)
- [Doxorubicin co-treated with trichostatin A] results in increased expression of EGR1 mRNA (PMID 17330857)
- EGR1 protein affects the reaction [trichostatin A affects the expression of GDF15 mRNA] (PMID 18801729)
- EGR1 protein affects the susceptibility to [Doxorubicin co-treated with trichostatin A] (PMID 17330857)
- trichostatin A promotes the reaction [[EP300 protein co-treated with EGR1 protein] results in increased expression of PTEN mRNA] (PMID 17330857)
- [NOG protein co-treated with trichostatin A co-treated with dorsomorphin co-treated with 4-(5-benzo(1,3)dioxol-5-yl-4-pyridin-2-yl-1H-imidazol-2-yl)benzamide] results in decreased expression of EHBP1 mRNA (PMID 27188386)
- [NOG protein co-treated with trichostatin A co-treated with dorsomorphin co-treated with 4-(5-benzo(1,3)dioxol-5-yl-4-pyridin-2-yl-1H-imidazol-2-yl)benzamide] results in decreased expression of EID2B mRNA (PMID 27188386)
- [NOG protein co-treated with trichostatin A co-treated with dorsomorphin co-treated with 4-(5-benzo(1,3)dioxol-5-yl-4-pyridin-2-yl-1H-imidazol-2-yl)benzamide] results in decreased expression of EIF3J-DT mRNA (PMID 27188386)
- [NOG protein co-treated with trichostatin A co-treated with dorsomorphin co-treated with 4-(5-benzo(1,3)dioxol-5-yl-4-pyridin-2-yl-1H-imidazol-2-yl)benzamide] results in decreased expression of EIF4E3 mRNA (PMID 27188386)
- [NOG protein co-treated with trichostatin A co-treated with dorsomorphin co-treated with 4-(5-benzo(1,3)dioxol-5-yl-4-pyridin-2-yl-1H-imidazol-2-yl)benzamide] results in increased expression of EIF4EBP1 mRNA (PMID 27188386)
- [trichostatin A co-treated with Bortezomib] results in decreased phosphorylation of EIF4EBP1 protein (PMID 21345073)
- [NOG protein co-treated with trichostatin A co-treated with dorsomorphin co-treated with 4-(5-benzo(1,3)dioxol-5-yl-4-pyridin-2-yl-1H-imidazol-2-yl)benzamide] results in increased expression of EIF5A mRNA (PMID 27188386)
- [Decitabine co-treated with trichostatin A] affects the localization of ELAVL1 protein (PMID 17891453)
- [NOG protein co-treated with trichostatin A co-treated with dorsomorphin co-treated with 4-(5-benzo(1,3)dioxol-5-yl-4-pyridin-2-yl-1H-imidazol-2-yl)benzamide] results in decreased expression of ELAVL1 mRNA (PMID 27188386)
- [NOG protein co-treated with trichostatin A co-treated with dorsomorphin co-treated with 4-(5-benzo(1,3)dioxol-5-yl-4-pyridin-2-yl-1H-imidazol-2-yl)benzamide] results in increased expression of ELF1 mRNA (PMID 27188386)
- [NOG protein co-treated with trichostatin A co-treated with dorsomorphin co-treated with 4-(5-benzo(1,3)dioxol-5-yl-4-pyridin-2-yl-1H-imidazol-2-yl)benzamide] results in increased expression of ELF3 mRNA (PMID 27188386)
- [NOG protein co-treated with trichostatin A co-treated with dorsomorphin co-treated with 4-(5-benzo(1,3)dioxol-5-yl-4-pyridin-2-yl-1H-imidazol-2-yl)benzamide] results in increased expression of ELF5 mRNA (PMID 27188386)
- U 0126 inhibits the reaction [trichostatin A results in increased activity of ELK1 protein] (PMID 15103026)
- [NOG protein co-treated with trichostatin A co-treated with dorsomorphin co-treated with 4-(5-benzo(1,3)dioxol-5-yl-4-pyridin-2-yl-1H-imidazol-2-yl)benzamide] results in increased expression of ELK3 mRNA (PMID 27188386)
- trichostatin A inhibits the reaction [Nickel affects the expression of ELL2 mRNA] (PMID 14575637)
- [NOG protein co-treated with trichostatin A co-treated with dorsomorphin co-treated with 4-(5-benzo(1,3)dioxol-5-yl-4-pyridin-2-yl-1H-imidazol-2-yl)benzamide] results in increased expression of ELMOD1 mRNA (PMID 27188386)
- [NOG protein co-treated with trichostatin A co-treated with dorsomorphin co-treated with 4-(5-benzo(1,3)dioxol-5-yl-4-pyridin-2-yl-1H-imidazol-2-yl)benzamide] results in decreased expression of ELOVL2 mRNA (PMID 27188386)
- [NOG protein co-treated with trichostatin A co-treated with dorsomorphin co-treated with 4-(5-benzo(1,3)dioxol-5-yl-4-pyridin-2-yl-1H-imidazol-2-yl)benzamide] results in decreased expression of ELOVL4 mRNA (PMID 27188386)
- [NOG protein co-treated with trichostatin A co-treated with dorsomorphin co-treated with 4-(5-benzo(1,3)dioxol-5-yl-4-pyridin-2-yl-1H-imidazol-2-yl)benzamide] results in decreased expression of ELP4 mRNA (PMID 27188386)
- trichostatin A inhibits the reaction [Nickel affects the expression of EMB mRNA] (PMID 14575637)
- [NOG protein co-treated with trichostatin A co-treated with dorsomorphin co-treated with 4-(5-benzo(1,3)dioxol-5-yl-4-pyridin-2-yl-1H-imidazol-2-yl)benzamide] results in increased expression of EML4 mRNA (PMID 27188386)
- [NOG protein co-treated with trichostatin A co-treated with dorsomorphin co-treated with 4-(5-benzo(1,3)dioxol-5-yl-4-pyridin-2-yl-1H-imidazol-2-yl)benzamide] results in increased expression of EMP1 mRNA (PMID 27188386)
- [NOG protein co-treated with trichostatin A co-treated with dorsomorphin co-treated with 4-(5-benzo(1,3)dioxol-5-yl-4-pyridin-2-yl-1H-imidazol-2-yl)benzamide] results in decreased expression of EMSY mRNA (PMID 27188386)
- [NOG protein co-treated with trichostatin A co-treated with dorsomorphin co-treated with 4-(5-benzo(1,3)dioxol-5-yl-4-pyridin-2-yl-1H-imidazol-2-yl)benzamide] results in decreased expression of EMX2 mRNA (PMID 27188386)
- [NOG protein co-treated with trichostatin A co-treated with dorsomorphin co-treated with 4-(5-benzo(1,3)dioxol-5-yl-4-pyridin-2-yl-1H-imidazol-2-yl)benzamide] results in decreased expression of EMX2OS mRNA (PMID 27188386)
- [NOG protein co-treated with trichostatin A co-treated with dorsomorphin co-treated with 4-(5-benzo(1,3)dioxol-5-yl-4-pyridin-2-yl-1H-imidazol-2-yl)benzamide] results in decreased expression of ENAH mRNA (PMID 27188386)
- [[Decitabine co-treated with trichostatin A] affects the methylation of ENC1 promoter] which affects the expression of ENC1 mRNA (PMID 18803327, 18803327)
- [NOG protein co-treated with trichostatin A co-treated with dorsomorphin co-treated with 4-(5-benzo(1,3)dioxol-5-yl-4-pyridin-2-yl-1H-imidazol-2-yl)benzamide] results in increased expression of ENC1 mRNA (PMID 27188386)
- [NOG protein co-treated with trichostatin A co-treated with dorsomorphin co-treated with 4-(5-benzo(1,3)dioxol-5-yl-4-pyridin-2-yl-1H-imidazol-2-yl)benzamide] results in increased expression of ENO1 mRNA (PMID 27188386)
- [NOG protein co-treated with trichostatin A co-treated with dorsomorphin co-treated with 4-(5-benzo(1,3)dioxol-5-yl-4-pyridin-2-yl-1H-imidazol-2-yl)benzamide] results in decreased expression of ENO2 mRNA (PMID 27188386)
- [NOG protein co-treated with trichostatin A co-treated with dorsomorphin co-treated with 4-(5-benzo(1,3)dioxol-5-yl-4-pyridin-2-yl-1H-imidazol-2-yl)benzamide] results in decreased expression of ENO3 mRNA (PMID 27188386)
- [NOG protein co-treated with trichostatin A co-treated with dorsomorphin co-treated with 4-(5-benzo(1,3)dioxol-5-yl-4-pyridin-2-yl-1H-imidazol-2-yl)benzamide] results in increased expression of ENOSF1 mRNA (PMID 27188386)
- [NOG protein co-treated with trichostatin A co-treated with dorsomorphin co-treated with 4-(5-benzo(1,3)dioxol-5-yl-4-pyridin-2-yl-1H-imidazol-2-yl)benzamide] results in increased expression of ENPEP mRNA (PMID 27188386)
- [NOG protein co-treated with trichostatin A co-treated with dorsomorphin co-treated with 4-(5-benzo(1,3)dioxol-5-yl-4-pyridin-2-yl-1H-imidazol-2-yl)benzamide] results in increased expression of ENPP2 mRNA (PMID 27188386)
- [NOG protein co-treated with trichostatin A co-treated with dorsomorphin co-treated with 4-(5-benzo(1,3)dioxol-5-yl-4-pyridin-2-yl-1H-imidazol-2-yl)benzamide] results in decreased expression of ENPP4 mRNA (PMID 27188386)
- [NOG protein co-treated with trichostatin A co-treated with dorsomorphin co-treated with 4-(5-benzo(1,3)dioxol-5-yl-4-pyridin-2-yl-1H-imidazol-2-yl)benzamide] results in decreased expression of ENTPD4 mRNA (PMID 27188386)
- [NOG protein co-treated with trichostatin A co-treated with dorsomorphin co-treated with 4-(5-benzo(1,3)dioxol-5-yl-4-pyridin-2-yl-1H-imidazol-2-yl)benzamide] results in decreased expression of ENY2 mRNA (PMID 27188386)
- [NOG protein co-treated with trichostatin A co-treated with dorsomorphin co-treated with 4-(5-benzo(1,3)dioxol-5-yl-4-pyridin-2-yl-1H-imidazol-2-yl)benzamide] results in increased expression of EOGT mRNA (PMID 27188386)
- EP300 promotes the reaction [Genistein promotes the reaction [trichostatin A results in increased expression of TP53 mRNA]] (PMID 26768552)
- EP300 promotes the reaction [Genistein promotes the reaction [trichostatin A results in increased expression of TP53 protein]] (PMID 26768552)
- EP300 promotes the reaction [trichostatin A results in increased expression of TP53 protein] (PMID 26768552)
- EP300 protein affects the reaction [[trichostatin A co-treated with Quercetin] results in increased expression of TNFRSF10B mRNA] (PMID 30958996)
- EP300 protein affects the reaction [[trichostatin A co-treated with Quercetin] results in increased expression of TNFRSF10B protein] (PMID 30958996)
- [trichostatin A co-treated with Quercetin] results in increased expression of EP300 protein (PMID 30958996)
- trichostatin A promotes the reaction [EP300 protein binds to TGFBR2 promoter] (PMID 15647279)
- trichostatin A promotes the reaction [Genistein results in increased expression of EP300 protein] (PMID 26768552)
- [NOG protein co-treated with trichostatin A co-treated with dorsomorphin co-treated with 4-(5-benzo(1,3)dioxol-5-yl-4-pyridin-2-yl-1H-imidazol-2-yl)benzamide] results in increased expression of EPAS1 mRNA (PMID 27188386)
- [NOG protein co-treated with trichostatin A co-treated with dorsomorphin co-treated with 4-(5-benzo(1,3)dioxol-5-yl-4-pyridin-2-yl-1H-imidazol-2-yl)benzamide] results in increased expression of EPB41L2 mRNA (PMID 27188386)
- [NOG protein co-treated with trichostatin A co-treated with dorsomorphin co-treated with 4-(5-benzo(1,3)dioxol-5-yl-4-pyridin-2-yl-1H-imidazol-2-yl)benzamide] results in increased expression of EPB41L3 mRNA (PMID 27188386)
- [NOG protein co-treated with trichostatin A co-treated with dorsomorphin co-treated with 4-(5-benzo(1,3)dioxol-5-yl-4-pyridin-2-yl-1H-imidazol-2-yl)benzamide] results in decreased expression of EPB41L5 mRNA (PMID 27188386)
- [NOG protein co-treated with trichostatin A co-treated with dorsomorphin co-treated with 4-(5-benzo(1,3)dioxol-5-yl-4-pyridin-2-yl-1H-imidazol-2-yl)benzamide] results in increased expression of EPB41L5 mRNA (PMID 27188386)
- [NOG protein co-treated with trichostatin A co-treated with dorsomorphin co-treated with 4-(5-benzo(1,3)dioxol-5-yl-4-pyridin-2-yl-1H-imidazol-2-yl)benzamide] results in decreased expression of EPC2 mRNA (PMID 27188386)
- [NOG protein co-treated with trichostatin A co-treated with dorsomorphin co-treated with 4-(5-benzo(1,3)dioxol-5-yl-4-pyridin-2-yl-1H-imidazol-2-yl)benzamide] results in increased expression of EPCAM mRNA (PMID 27188386)
- [NOG protein co-treated with trichostatin A co-treated with dorsomorphin co-treated with 4-(5-benzo(1,3)dioxol-5-yl-4-pyridin-2-yl-1H-imidazol-2-yl)benzamide] results in decreased expression of EPHA3 mRNA (PMID 27188386)
- [NOG protein co-treated with trichostatin A co-treated with dorsomorphin co-treated with 4-(5-benzo(1,3)dioxol-5-yl-4-pyridin-2-yl-1H-imidazol-2-yl)benzamide] results in decreased expression of EPHA4 mRNA (PMID 27188386)
- [NOG protein co-treated with trichostatin A co-treated with dorsomorphin co-treated with 4-(5-benzo(1,3)dioxol-5-yl-4-pyridin-2-yl-1H-imidazol-2-yl)benzamide] results in decreased expression of EPHA7 mRNA (PMID 27188386)
- trichostatin A inhibits the reaction [Nickel affects the expression of EPHA7 mRNA] (PMID 14575637)
- [NOG protein co-treated with trichostatin A co-treated with dorsomorphin co-treated with 4-(5-benzo(1,3)dioxol-5-yl-4-pyridin-2-yl-1H-imidazol-2-yl)benzamide] results in decreased expression of EPHB2 mRNA (PMID 27188386)
- [NOG protein co-treated with trichostatin A co-treated with dorsomorphin co-treated with 4-(5-benzo(1,3)dioxol-5-yl-4-pyridin-2-yl-1H-imidazol-2-yl)benzamide] results in increased expression of EPOP mRNA (PMID 27188386)
- [NOG protein co-treated with trichostatin A co-treated with dorsomorphin co-treated with 4-(5-benzo(1,3)dioxol-5-yl-4-pyridin-2-yl-1H-imidazol-2-yl)benzamide] results in increased expression of EPPK1 mRNA (PMID 27188386)
- [NOG protein co-treated with trichostatin A co-treated with dorsomorphin co-treated with 4-(5-benzo(1,3)dioxol-5-yl-4-pyridin-2-yl-1H-imidazol-2-yl)benzamide] results in increased expression of EPSTI1 mRNA (PMID 27188386)
- [NOG protein co-treated with trichostatin A co-treated with dorsomorphin co-treated with 4-(5-benzo(1,3)dioxol-5-yl-4-pyridin-2-yl-1H-imidazol-2-yl)benzamide] results in decreased expression of ERAP1 mRNA (PMID 27188386)
- [NOG protein co-treated with trichostatin A co-treated with dorsomorphin co-treated with 4-(5-benzo(1,3)dioxol-5-yl-4-pyridin-2-yl-1H-imidazol-2-yl)benzamide] results in increased expression of ERBB3 mRNA (PMID 27188386)
- [NOG protein co-treated with trichostatin A co-treated with dorsomorphin co-treated with 4-(5-benzo(1,3)dioxol-5-yl-4-pyridin-2-yl-1H-imidazol-2-yl)benzamide] results in decreased expression of ERC2 mRNA (PMID 27188386)
- trichostatin A inhibits the reaction [Glucose results in increased expression of ERCC1 mRNA] (PMID 22228707)
- trichostatin A inhibits the reaction [Glucose results in increased expression of ERCC1 protein] (PMID 22228707)
- trichostatin A inhibits the reaction [[sodium arsenite results in increased abundance of Arsenic] which results in decreased expression of ERCC2 mRNA] (PMID 32031413)
- trichostatin A inhibits the reaction [[sodium arsenite results in increased abundance of Arsenic] which results in decreased expression of ERCC2 protein] (PMID 32031413)
- trichostatin A inhibits the reaction [Glucose results in increased expression of ERCC4 mRNA] (PMID 22228707)
- trichostatin A inhibits the reaction [Glucose results in increased expression of ERCC4 protein] (PMID 22228707)
- trichostatin A inhibits the reaction [[sodium arsenite results in increased abundance of Arsenic] which results in decreased expression of ERCC4 mRNA] (PMID 32031413)
- trichostatin A inhibits the reaction [[sodium arsenite results in increased abundance of Arsenic] which results in decreased expression of ERCC4 protein] (PMID 32031413)
- [NOG protein co-treated with trichostatin A co-treated with dorsomorphin co-treated with 4-(5-benzo(1,3)dioxol-5-yl-4-pyridin-2-yl-1H-imidazol-2-yl)benzamide] results in decreased expression of ERCC6L2 mRNA (PMID 27188386)
- [NOG protein co-treated with trichostatin A co-treated with dorsomorphin co-treated with 4-(5-benzo(1,3)dioxol-5-yl-4-pyridin-2-yl-1H-imidazol-2-yl)benzamide] results in increased expression of ERMP1 mRNA (PMID 27188386)
- [NOG protein co-treated with trichostatin A co-treated with dorsomorphin co-treated with 4-(5-benzo(1,3)dioxol-5-yl-4-pyridin-2-yl-1H-imidazol-2-yl)benzamide] results in decreased expression of ERO1B mRNA (PMID 27188386)
- [NOG protein co-treated with trichostatin A co-treated with dorsomorphin co-treated with 4-(5-benzo(1,3)dioxol-5-yl-4-pyridin-2-yl-1H-imidazol-2-yl)benzamide] results in increased expression of ERP27 mRNA (PMID 27188386)
- [NOG protein co-treated with trichostatin A co-treated with dorsomorphin co-treated with 4-(5-benzo(1,3)dioxol-5-yl-4-pyridin-2-yl-1H-imidazol-2-yl)benzamide] results in decreased expression of ERRFI1 mRNA (PMID 27188386)
- [NOG protein co-treated with trichostatin A co-treated with dorsomorphin co-treated with 4-(5-benzo(1,3)dioxol-5-yl-4-pyridin-2-yl-1H-imidazol-2-yl)benzamide] results in increased expression of ERVH48-1 mRNA (PMID 27188386)
- [NOG protein co-treated with trichostatin A co-treated with dorsomorphin co-treated with 4-(5-benzo(1,3)dioxol-5-yl-4-pyridin-2-yl-1H-imidazol-2-yl)benzamide] results in decreased expression of ESCO1 mRNA (PMID 27188386)
- [NOG protein co-treated with trichostatin A co-treated with dorsomorphin co-treated with 4-(5-benzo(1,3)dioxol-5-yl-4-pyridin-2-yl-1H-imidazol-2-yl)benzamide] results in decreased expression of ESCO2 mRNA (PMID 27188386)
- [Decitabine co-treated with trichostatin A] affects the expression of ESR1 mRNA (PMID 18264725)
- [Decitabine co-treated with trichostatin A] promotes the reaction [TFAP2C protein binds to ESR1 promoter] (PMID 19458056)
- [Decitabine co-treated with trichostatin A] promotes the reaction [TFAP2C protein results in increased expression of ESR1 mRNA] (PMID 19458056)
- [Decitabine co-treated with trichostatin A] results in decreased expression of ESR1 mRNA (PMID 17891453)
- [Decitabine co-treated with trichostatin A] results in decreased expression of ESR1 protein (PMID 17891453)
- [Decitabine co-treated with trichostatin A] results in decreased stability of ESR1 mRNA (PMID 17891453)
- [Decitabine co-treated with trichostatin A] results in increased expression of ESR1 mRNA (PMID 17533736, 19458056)
- Decitabine promotes the reaction [trichostatin A results in increased expression of ESR1 mRNA] (PMID 18092350)
- Raloxifene Hydrochloride inhibits the reaction [trichostatin A results in decreased expression of ESR1 mRNA] (PMID 22476901)
- TFAP2C protein promotes the reaction [[Decitabine co-treated with trichostatin A] results in increased expression of ESR1 mRNA] (PMID 19458056)
- [trichostatin A co-treated with TFAP2C protein] results in increased expression of ESR1 mRNA (PMID 19458056)
- trichostatin A promotes the reaction [Estradiol results in decreased expression of ESR1 mRNA] (PMID 22476901)
- [Decitabine co-treated with trichostatin A] results in decreased methylation of ESR2 promoter (PMID 19331143)
- [Decitabine co-treated with trichostatin A] results in increased expression of ESR2 mRNA (PMID 19331143)
- Decitabine promotes the reaction [trichostatin A results in increased expression of ESR2 mRNA] (PMID 18092350)
- Decitabine promotes the reaction [trichostatin A results in increased expression of ESR2 protein] (PMID 18092350)
- Raloxifene Hydrochloride promotes the reaction [[trichostatin A co-treated with Estradiol] results in increased expression of ESR2 mRNA] (PMID 22476901)
- [trichostatin A co-treated with Estradiol co-treated with Raloxifene Hydrochloride] results in increased expression of ESR2 protein (PMID 22476901)
- [trichostatin A co-treated with Estradiol] results in increased expression of ESR2 mRNA (PMID 22476901)
- [trichostatin A co-treated with Estradiol] results in increased expression of ESR2 protein (PMID 22476901)
- [trichostatin A co-treated with Raloxifene Hydrochloride] results in increased expression of ESR2 mRNA (PMID 22476901)
- [trichostatin A co-treated with Raloxifene Hydrochloride] results in increased expression of ESR2 protein (PMID 22476901)
- trichostatin A promotes the reaction [Estradiol results in increased activity of ESR2 protein] (PMID 15103026)
- [NOG protein co-treated with trichostatin A co-treated with dorsomorphin co-treated with 4-(5-benzo(1,3)dioxol-5-yl-4-pyridin-2-yl-1H-imidazol-2-yl)benzamide] results in increased expression of ESRG mRNA (PMID 27188386)
- [NOG protein co-treated with trichostatin A co-treated with dorsomorphin co-treated with 4-(5-benzo(1,3)dioxol-5-yl-4-pyridin-2-yl-1H-imidazol-2-yl)benzamide] results in increased expression of ESRP1 mRNA (PMID 27188386)
- [NOG protein co-treated with trichostatin A co-treated with dorsomorphin co-treated with 4-(5-benzo(1,3)dioxol-5-yl-4-pyridin-2-yl-1H-imidazol-2-yl)benzamide] results in increased expression of ESRP2 mRNA (PMID 27188386)
- [NOG protein co-treated with trichostatin A co-treated with dorsomorphin co-treated with 4-(5-benzo(1,3)dioxol-5-yl-4-pyridin-2-yl-1H-imidazol-2-yl)benzamide] results in increased expression of ESYT2 mRNA (PMID 27188386)
- [NOG protein co-treated with trichostatin A co-treated with dorsomorphin co-treated with 4-(5-benzo(1,3)dioxol-5-yl-4-pyridin-2-yl-1H-imidazol-2-yl)benzamide] results in decreased expression of ETFRF1 mRNA (PMID 27188386)
- [NOG protein co-treated with trichostatin A co-treated with dorsomorphin co-treated with 4-(5-benzo(1,3)dioxol-5-yl-4-pyridin-2-yl-1H-imidazol-2-yl)benzamide] results in increased expression of ETNK1 mRNA (PMID 27188386)
- [NOG protein co-treated with trichostatin A co-treated with dorsomorphin co-treated with 4-(5-benzo(1,3)dioxol-5-yl-4-pyridin-2-yl-1H-imidazol-2-yl)benzamide] results in increased expression of ETS1 mRNA (PMID 27188386)
- [NOG protein co-treated with trichostatin A co-treated with dorsomorphin co-treated with 4-(5-benzo(1,3)dioxol-5-yl-4-pyridin-2-yl-1H-imidazol-2-yl)benzamide] results in decreased expression of ETV1 mRNA (PMID 27188386)
- [NOG protein co-treated with trichostatin A co-treated with dorsomorphin co-treated with 4-(5-benzo(1,3)dioxol-5-yl-4-pyridin-2-yl-1H-imidazol-2-yl)benzamide] results in decreased expression of ETV5 mRNA (PMID 27188386)
- [NOG protein co-treated with trichostatin A co-treated with dorsomorphin co-treated with 4-(5-benzo(1,3)dioxol-5-yl-4-pyridin-2-yl-1H-imidazol-2-yl)benzamide] results in decreased expression of ETV6 mRNA (PMID 27188386)
- [NOG protein co-treated with trichostatin A co-treated with dorsomorphin co-treated with 4-(5-benzo(1,3)dioxol-5-yl-4-pyridin-2-yl-1H-imidazol-2-yl)benzamide] results in decreased expression of EWSR1 mRNA (PMID 27188386)
- [NOG protein co-treated with trichostatin A co-treated with dorsomorphin co-treated with 4-(5-benzo(1,3)dioxol-5-yl-4-pyridin-2-yl-1H-imidazol-2-yl)benzamide] results in decreased expression of EXOC5 mRNA (PMID 27188386)
- [NOG protein co-treated with trichostatin A co-treated with dorsomorphin co-treated with 4-(5-benzo(1,3)dioxol-5-yl-4-pyridin-2-yl-1H-imidazol-2-yl)benzamide] results in decreased expression of EXOC6 mRNA (PMID 27188386)
- [NOG protein co-treated with trichostatin A co-treated with dorsomorphin co-treated with 4-(5-benzo(1,3)dioxol-5-yl-4-pyridin-2-yl-1H-imidazol-2-yl)benzamide] results in decreased expression of EXT1 mRNA (PMID 27188386)
- [NOG protein co-treated with trichostatin A co-treated with dorsomorphin co-treated with 4-(5-benzo(1,3)dioxol-5-yl-4-pyridin-2-yl-1H-imidazol-2-yl)benzamide] results in increased expression of EYA4 mRNA (PMID 27188386)
- [NOG protein co-treated with trichostatin A co-treated with dorsomorphin co-treated with 4-(5-benzo(1,3)dioxol-5-yl-4-pyridin-2-yl-1H-imidazol-2-yl)benzamide] results in increased expression of EZR mRNA (PMID 27188386)
- [NOG protein co-treated with trichostatin A co-treated with dorsomorphin co-treated with 4-(5-benzo(1,3)dioxol-5-yl-4-pyridin-2-yl-1H-imidazol-2-yl)benzamide] results in increased expression of F2RL1 mRNA (PMID 27188386)
- [NOG protein co-treated with trichostatin A co-treated with dorsomorphin co-treated with 4-(5-benzo(1,3)dioxol-5-yl-4-pyridin-2-yl-1H-imidazol-2-yl)benzamide] results in decreased expression of F2RL2 mRNA (PMID 27188386)
- [NOG protein co-treated with trichostatin A co-treated with dorsomorphin co-treated with 4-(5-benzo(1,3)dioxol-5-yl-4-pyridin-2-yl-1H-imidazol-2-yl)benzamide] results in increased expression of FABP5 mRNA (PMID 27188386)
- [NOG protein co-treated with trichostatin A co-treated with dorsomorphin co-treated with 4-(5-benzo(1,3)dioxol-5-yl-4-pyridin-2-yl-1H-imidazol-2-yl)benzamide] results in increased expression of FABP7 mRNA (PMID 27188386)
- trichostatin A inhibits the reaction [Nickel affects the expression of FAHD1 mRNA] (PMID 14575637)
- [NOG protein co-treated with trichostatin A co-treated with dorsomorphin co-treated with 4-(5-benzo(1,3)dioxol-5-yl-4-pyridin-2-yl-1H-imidazol-2-yl)benzamide] results in decreased expression of FAM107A mRNA (PMID 27188386)
- [NOG protein co-treated with trichostatin A co-treated with dorsomorphin co-treated with 4-(5-benzo(1,3)dioxol-5-yl-4-pyridin-2-yl-1H-imidazol-2-yl)benzamide] results in decreased expression of FAM107B mRNA (PMID 27188386)
- [NOG protein co-treated with trichostatin A co-treated with dorsomorphin co-treated with 4-(5-benzo(1,3)dioxol-5-yl-4-pyridin-2-yl-1H-imidazol-2-yl)benzamide] results in increased expression of FAM110B mRNA (PMID 27188386)
- [NOG protein co-treated with trichostatin A co-treated with dorsomorphin co-treated with 4-(5-benzo(1,3)dioxol-5-yl-4-pyridin-2-yl-1H-imidazol-2-yl)benzamide] results in decreased expression of FAM117A mRNA (PMID 27188386)
- [NOG protein co-treated with trichostatin A co-treated with dorsomorphin co-treated with 4-(5-benzo(1,3)dioxol-5-yl-4-pyridin-2-yl-1H-imidazol-2-yl)benzamide] results in decreased expression of FAM124A mRNA (PMID 27188386)
- [NOG protein co-treated with trichostatin A co-treated with dorsomorphin co-treated with 4-(5-benzo(1,3)dioxol-5-yl-4-pyridin-2-yl-1H-imidazol-2-yl)benzamide] results in decreased expression of FAM131B mRNA (PMID 27188386)
- [NOG protein co-treated with trichostatin A co-treated with dorsomorphin co-treated with 4-(5-benzo(1,3)dioxol-5-yl-4-pyridin-2-yl-1H-imidazol-2-yl)benzamide] results in increased expression of FAM13C mRNA (PMID 27188386)
- [NOG protein co-treated with trichostatin A co-treated with dorsomorphin co-treated with 4-(5-benzo(1,3)dioxol-5-yl-4-pyridin-2-yl-1H-imidazol-2-yl)benzamide] results in decreased expression of FAM149A mRNA (PMID 27188386)
